One subsystem of iEC1344_C, a genome-scale metabolic model of Escherichia coli C: 1 reaction and 1 gene.
The model file names no subsystems; reactions are grouped by the subsystem or pathway that their identifiers have in BiGG, VMH, KEGG or MetaCyc, so a group may be only a fragment of its pathway.

1. Choline dehydrogenase, EC 1.1.1.1
   Choline + NAD+ -> Betaine aldehyde + H+ + NADH  (cytosol)
   Genes: BetA [locus_3086]

Subsystem: Other Amino Acid Metabolism